Pathway figure: HUWE1-mediated proliferation/differentiation
Paper: Ubiquitination by HUWE1 in tumorigenesis and beyond. Shih-Han Kao, et al. J Biomed Sci. 2018;25:67. PMC6122628, F2
Text mining of the figure suggests these Homo sapiens genes: SHH, HUWE1, ATOH1, MAX, MYC, H19, CTNNB1

Caption: HUWE1-mediated proliferation/differentiation. a HUWE1 is regulated by WNT and ubiquitinates Dvl via K63-linkage, which subsequently inhibits multimerization of Dvls, contributing to the negative feedback loop in the Wnt/β-catenin pathway. b HUWE1 is able to enhance tumor proliferation by K63-ubiquitinating c-Myc, which facilitates the recruitment of CBP/p300, therefore enhancing the transactivation activity of c-Myc. HUWE1 sustains normal ovarian epithelial cell transformation and tumor growth by ubiquitinating histone H1.3. Ubiquitinated H1.3 is subsequently degraded, releasing H1.3 from the imprinting control region (ICR) of the distal promoter region of an oncogenic non-coding RNA, H19. HUWE1 also mediates K48-linked polyubiquitination of N-myc and facilitates its degradation. Loss of N-myc can arrest proliferation via cell cycle and begin differentiation in neural stem/progenitor cells. Loss of N-myc by HUWE1 can also disrupt the neural stem cell activity through the DLL3-Notch pathway in the mouse cortex. In hematopoietic stem cells (HSCs), loss of HUWE1 increases N-myc-dependent proliferation and thus HUWE1 is a key regulator in the maintenance and lymphoid commitment of HSCs. c HUWE1 regulates SHH-type medulloblastoma (MB) via ubiquitinating and controlling Atoh1 protein turnover. Atoh1, a crucial basic helix-loop-helix transcription factor for granule neuron progenitors (GNPs), inhibits neuronal differentiation and enhances MB formation
